LM11 compound
Homo sapiens, Comparative Toxicogenomics Database, MeSH C521938

LM11 compound affects the localization of protein:
- COPB1, TGOLN2 (PMID 17563369)

LM11 compound results in decreased activity of protein:
- ARF1 (PMID 27517156)

Effects on cell and tissue processes:
- LM11 compound results in increased cell death, in MCF-7 Cells (PMID 27517156)
- LM11 compound results in decreased cell migration, in Breast, Cell Line, Tumor (PMID 27517156)
- LM11 compound results in decreased cell population proliferation, in Breast, Cell Line, Tumor (PMID 27517156)
- LM11 compound results in decreased cell population proliferation, in MCF-7 Cells (PMID 27517156)
- LM11 compound affects endosome organization, in HeLa Cells (PMID 17563369)
